MNXR188888: Trans-2-Methyl-5-isopropylhexa-2,5-dienoyl-CoA hydro-lyase (m)

Reaction: 3-Hydroxy-2,6-dimethyl-5-methylene-heptanoyl-CoA = trans-2-Methyl-5-isopropylhexa-2,5-dienoyl-CoA + H2O
Mass and charge balanced.
EC numbers: 4.2.1.17 (enoyl-CoA hydratase)

The same reaction in each source database:
- BiGG T2M26DCOAHLm (Trans-2-Methyl-5-isopropylhexa-2,5-dienoyl-CoA hydro-lyase (m)): 3-Hydroxy-2,6-dimethyl-5-methylene-heptanoyl-CoA = H2O H2O + Trans-2-Methyl-5-isopropylhexa-2,5-dienoyl-CoA
- BiGG T2M26DCOAHLx (Trans-2-Methyl-5-isopropylhexa-2,5-dienoyl-CoA hydro-lyase (x)): 3-Hydroxy-2,6-dimethyl-5-methylene-heptanoyl-CoA = H2O H2O + Trans-2-Methyl-5-isopropylhexa-2,5-dienoyl-CoA
- KEGG R06412 (trans-2-methyl-5-isopropylhexa-2,5-dienoyl-CoA hydro-lyase): trans-2-Methyl-5-isopropylhexa-2,5-dienoyl-CoA + H2O <=> 3-Hydroxy-2,6-dimethyl-5-methylene-heptanoyl-CoA
- ModelSEED rxn04275 (trans-2-Methyl-5-isopropylhexa-2,5-dienoyl-CoA hydro-lyase; R06412): H2O + trans-2-Methyl-5-isopropylhexa-2,5-dienoyl-CoA = 3-Hydroxy-2,6-dimethyl-5-methylene-heptanoyl-CoA
